Relations of Homo sapiens JUP in PhosphoSitePlus, through Pathway Commons

JUP has its phosphorylation controlled by FER [PMID 14517306, 18180459, 20190765, 21437283]; FYN [PMID 14517306, 18180459, 20190765, 21437283, 25814448]; SRC [PMID 8081883, 14517306].
JUP has its state changed by FYN [PMID 9628900, 14517306, 15872086, 18180459, 20190765, 21437283 and 1 more]; SRC [PMID 8081883, 9628900, 14517306, 15872086].